ADP-sugar Biosynthesis

ModelSEED biochemistry holds 5 reactions in this class.

Broader classes: Sugar Nucleotide Biosynthesis; Sugar Biosynthesis; Carbohydrate Biosynthesis

Reactions placed directly in the class:
D-sedoheptulose 7-phosphate isomerase (rxn26079): Sedoheptulose7-phosphate <=> D-ALPHABETA-D-HEPTOSE-7-PHOSPHATE. EC 5.3.1.28; dG'0 0.6 +/- 0.6 kcal/mol (eQuilibrator)
D-beta-D-heptose 7-phosphotransferase (rxn26080): ATP + D-ALPHABETA-D-HEPTOSE-7-PHOSPHATE <=> ADP + H+ + D-Glycero-D-manno-heptose1-7-bisphosphate. EC 2.7.1.167; dG'0 -2.6 +/- 0.4 kcal/mol (eQuilibrator)
D-glycero-beta-D-manno-heptose 1,7-bisphosphate 7-phosphohydrolase (rxn03919): H2O + D-Glycero-D-manno-heptose1-7-bisphosphate <=> Phosphate + D-Glycero-D-manno-heptose1-phosphate. EC 3.1.3.82; dG'0 -3.5 +/- 1.5 kcal/mol (dGPredictor)
ATP:D-glycero-beta-D-manno-heptose 1-phosphate adenylyltransferase (rxn03916): ATP + H+ + D-Glycero-D-manno-heptose1-phosphate <=> PPi + ADP-D-glycero-D-manno-heptose. EC 2.7.7.70
ADP-D-glycero-D-manno-heptose 6-epimerase (rxn03511): ADP-D-glycero-D-manno-heptose <=> ADP-L-glycero-D-manno-heptose. EC 5.1.3.20; dG'0 0.0 +/- 0.0 kcal/mol (eQuilibrator)